EC 3.4.22.27: cathepsin S (BRENDA) (part 14 of 19)
Reaction: similar to cathepsin L, but with much less activity on Z-Phe-Arg-/-NHMec, and additional information activity on the Z-Val-Val-Arg-/- compound

IC50 (continued):
- 0.00069 mM for 1-[3-[3-[[2-(4-fluoropiperidin-1-yl)ethyl]sulfanyl]-4-(trifluoromethyl)phenyl]-1-[(2S)-2-hydroxy-3-(piperidin-1-yl)propyl]-1,4,6,7-tetrahydro-5H-pyrazolo[4,3-c]pyridin-5-yl]propan-1-one; Homo sapiens [Wiener 2010a]
- 0.00069 mM for 3-[4-chloro-3-[(4-chlorophenyl)ethynyl]phenyl]-5-(methylsulfonyl)-1-[3-(morpholin-4-yl)propyl]-4,5,6,7-tetrahydro-1H-pyrazolo[4,3-c]pyridine; Mus musculus [Ameriks 2009a]
- 0.0007 mM for 1-[1-(3-[3-[3-[[2-(benzylamino)ethyl]sulfanyl]-4-(trifluoromethyl)phenyl]-5-(methylsulfonyl)-4,5,6,7-tetrahydro-1H-pyrazolo[4,3-c]pyridin-1-yl]propyl)piperidin-4-yl]pyrrolidin-2-one; Homo sapiens [Lee-Dutra 2010]
- 0.0007 mM for 3-[4-chloro-3-[(3-chlorophenyl)ethynyl]phenyl]-5-(methylsulfonyl)-1-[3-(morpholin-4-yl)propyl]-4,5,6,7-tetrahydro-1H-pyrazolo[4,3-c]pyridine; Homo sapiens [Ameriks 2009a]
- 0.00071 mM for 1-[4-(dimethylamino)piperidin-1-yl]-3-[5-(methylsulfonyl)-3-[3-[[2-(piperidin-1-yl)ethyl]sulfanyl]-4-(trifluoromethyl)phenyl]-4,5,6,7-tetrahydro-1H-pyrazolo[4,3-c]pyridin-1-yl]propan-2-ol; Homo sapiens [Wiener 2010a]
- 0.000712 mM for 1-[5-(methylsulfonyl)-3-[3-[[2-(pyrrolidin-1-yl)ethyl]sulfanyl]-4-(trifluoromethyl)phenyl]-4,5,6,7-tetrahydro-1H-pyrazolo[4,3-c]pyridin-1-yl]-3-(piperidin-1-yl)propan-2-ol; Homo sapiens [Wiener 2010a]
- 0.00072 mM for 3-[4-chloro-3-[(2-chlorophenyl)ethynyl]phenyl]-5-(methylsulfonyl)-1-[3-(morpholin-4-yl)propyl]-4,5,6,7-tetrahydro-1H-pyrazolo[4,3-c]pyridine; Homo sapiens [Ameriks 2009a]
- 0.000729 mM for methyl (2R)-3-[(1-cyanocyclopropyl)amino]-3-oxo-2-[[(1S)-2,2,2-trifluoro-1-(4-fluorophenyl)ethyl]amino]propane-1-sulfenate; Homo sapiens [Gauthier 2007]
- 0.000729 mM for N-(1-cyanocyclopropyl)-3-(methylsulfinyl)-N2-[(1S)-2,2,2-trifluoro-1-(4-fluorophenyl)ethyl]-L-alaninamide; Homo sapiens [Wiener 2010c]
- 0.00073 mM for tert-butyl (3S)-3-[[N-(6-chloro-1,3-benzoxazol-2-yl)-3-cyclohexyl-L-alanyl]amino]-4-(5-fluoro-2,3-dihydro-1H-indol-1-yl)butanoate (IC50: 730 nM); Homo sapiens [Tully 2006a]
- 0.00074 mM for 1-[1-(3-[3-[3-[[2-(4-methylpiperazin-1-yl)-2-oxoethyl]sulfanyl]-4-(trifluoromethyl)phenyl]-5-(methylsulfonyl)-4,5,6,7-tetrahydro-1H-pyrazolo[4,3-c]pyridin-1-yl]propyl)piperidin-4-yl]pyrrolidin-2-one; Homo sapiens [Wiener 2010b]
- 0.00074 mM for 5-(methylsulfonyl)-1-[3-(morpholin-4-yl)propyl]-3-[3-[(2-phenoxyethyl)sulfanyl]-4-(trifluoromethyl)phenyl]-4,5,6,7-tetrahydro-1H-pyrazolo[4,3-c]pyridine; Homo sapiens [Lee-Dutra 2010]
- 0.000759 mM for 1-[(1S)-1-[[(1R)-2-[(1-cyanocyclopropyl)amino]-1-[[(cyclopropylmethoxy)sulfinyl]methyl]-2-oxoethyl]amino]-2,2,2-trifluoroethyl]-4-fluorobenzene; Rattus norvegicus [Gauthier 2007]
- 0.00079 mM for 3-[4-chloro-3-(thiophen-2-ylethynyl)phenyl]-5-(methylsulfonyl)-1-[3-(morpholin-4-yl)propyl]-4,5,6,7-tetrahydro-1H-pyrazolo[4,3-c]pyridine; Homo sapiens [Ameriks 2009a]
- 0.0008 mM for 1-[1-(3-[3-[3-[[2-(methylamino)ethyl]sulfanyl]-4-(trifluoromethyl)phenyl]-5-(methylsulfonyl)-4,5,6,7-tetrahydro-1H-pyrazolo[4,3-c]pyridin-1-yl]propyl)piperidin-4-yl]pyrrolidin-2-one; Homo sapiens [Lee-Dutra 2010]
- 0.00081 mM for 2-amino-1-[3-[3-[[2-(4-fluoropiperidin-1-yl)ethyl]sulfanyl]-4-(trifluoromethyl)phenyl]-1-[2-hydroxy-3-(piperidin-1-yl)propyl]-1,4,6,7-tetrahydro-5H-pyrazolo[4,3-c]pyridin-5-yl]ethanone; Homo sapiens [Wiener 2010a]
- 0.00081 mM for 5-(methylsulfonyl)-1-[3-(morpholin-4-yl)propyl]-3-[3-[[2-(piperidin-1-yl)ethyl]sulfanyl]-4-(trifluoromethyl)phenyl]-4,5,6,7-tetrahydro-1H-pyrazolo[4,3-c]pyridine; Homo sapiens [Lee-Dutra 2010]
- 0.000826 mM for 4-[1-(3-[5-tert-butoxy-3-[4-(trifluoromethyl)phenyl]-4,5,6,7-tetrahydro-1H-pyrazolo[4,3-c]pyridin-1-yl]-2-hydroxypropyl)piperidin-4-yl]-2H-1,4-benzoxazin-3(4H)-one; Homo sapiens [Grice 2006]
- 0.00087 mM for 3-(4-chloro-3-[[2-(trifluoromethyl)phenyl]ethynyl]phenyl)-5-(methylsulfonyl)-1-[3-(morpholin-4-yl)propyl]-4,5,6,7-tetrahydro-1H-pyrazolo[4,3-c]pyridine; Homo sapiens [Ameriks 2009a]
- 0.0009 mM for 4-[1-(3-[5-tert-butoxy-3-[4-(trifluoromethyl)phenyl]-4,5,6,7-tetrahydro-1H-pyrazolo[4,3-c]pyridin-1-yl]propyl)piperidin-4-yl]-2H-1,4-benzoxazin-3(4H)-one; Homo sapiens [Grice 2006]
- 0.000922 mM for N-(cyanomethyl)-2-[3-(1H-indol-5-yl)phenyl]-4-methylpentanamide (IC50: 922 nM); Homo sapiens [Robichaud 2003]
- 0.00095 mM for 4-(3-methylphenyl)-6-propylpyrimidine-2-carbonitrile (pH and temperature not specified in the publication); Homo sapiens [Cai 2010b]
- 0.00096 mM for 2-[(2-chloro-5-[5-(methylsulfonyl)-1-[3-(morpholin-4-yl)propyl]-4,5,6,7-tetrahydro-1H-pyrazolo[4,3-c]pyridin-3-yl]phenyl)sulfanyl]ethanol; Homo sapiens [Lee-Dutra 2010]
- 0.001 mM for (4R)-1-acetyl-N-[1-(1,3-benzoxazol-2-yl)-1-oxobutan-2-yl]-4-phenoxy-L-prolinamide (pH and temperature not specified in the publication); Homo sapiens [Kim. M.; Jeon. J.; Song. J.; Suh. K.H.; Kim. Y.H.; Min. K.H.; Lee. K.O. 2013]
- 0.001035 mM for 1-[4-(2-[[5-[1-[2-hydroxy-3-(piperidin-1-yl)propyl]-5-(methylsulfonyl)-4,5,6,7-tetrahydro-1H-pyrazolo[4,3-c]pyridin-3-yl]-2-(trifluoromethyl)phenyl]sulfanyl]ethyl)piperazin-1-yl]ethanone; Homo sapiens [Wiener 2010a]
- 0.001047 mM for 4-[2-chloro-5-(trifluoromethyl)phenyl]-6-propylpyrimidine-2-carbonitrile (pH and temperature not specified in the publication); Homo sapiens [Cai 2010b]
- 0.001047 mM for 6-[3-(trifluoromethyl)phenyl]-1H-imidazo[4,5-c]pyridine-4-carbonitrile (pH and temperature not specified in the publication); Homo sapiens [Cai 2010a]
- 0.001051 mM for methyl (2R)-2-[[(1S)-1-(4-bromophenyl)-2,2,2-trifluoroethyl]amino]-3-[(1-cyanocyclopropyl)amino]-3-oxopropane-1-sulfinate; Rattus norvegicus [Gauthier 2007]
- 0.00106 mM for 1-[1-(3-[3-[3-[[2-(4-methylpiperazin-1-yl)ethyl]sulfanyl]-4-(trifluoromethyl)phenyl]-5-(methylsulfonyl)-4,5,6,7-tetrahydro-1H-pyrazolo[4,3-c]pyridin-1-yl]propyl)piperidin-4-yl]pyrrolidin-2-one; Homo sapiens [Lee-Dutra 2010]
- 0.0011 mM for 3-[4-chloro-3-[(2-methylphenyl)ethynyl]phenyl]-5-(methylsulfonyl)-1-[3-(morpholin-4-yl)propyl]-4,5,6,7-tetrahydro-1H-pyrazolo[4,3-c]pyridine; Homo sapiens [Ameriks 2009a]
- 0.00113 mM for 1-[3-[3-[(2-aminoethyl)sulfanyl]-4-(trifluoromethyl)phenyl]-5-(methylsulfonyl)-4,5,6,7-tetrahydro-1H-pyrazolo[4,3-c]pyridin-1-yl]-3-(piperidin-1-yl)propan-2-ol; Homo sapiens [Wiener 2010a]
- 0.00115 mM for 1-(4-methylpiperazin-1-yl)-3-[5-(methylsulfonyl)-3-[3-[[2-(piperidin-1-yl)ethyl]sulfanyl]-4-(trifluoromethyl)phenyl]-4,5,6,7-tetrahydro-1H-pyrazolo[4,3-c]pyridin-1-yl]propan-2-ol; Homo sapiens [Wiener 2010a]
- 0.00115 mM for N-methyl-2-([5-[5-(methylsulfonyl)-1-[3-[4-(2-oxopyrrolidin-1-yl)piperidin-1-yl]propyl]-4,5,6,7-tetrahydro-1H-pyrazolo[4,3-c]pyridin-3-yl]-2-(trifluoromethyl)phenyl]sulfanyl)acetamide; Homo sapiens [Wiener 2010b]
- 0.00119 mM for [3-[3-[[2-(4-fluoropiperidin-1-yl)ethyl]sulfanyl]-4-(trifluoromethyl)phenyl]-1-[(2S)-2-hydroxy-3-(piperidin-1-yl)propyl]-1,4,6,7-tetrahydro-5H-pyrazolo[4,3-c]pyridin-5-yl](pyrrolidin-1-yl)methanone; Homo sapiens [Wiener 2010a]
- 0.001245 mM for N-(cyanomethyl)-4-methyl-2-[4'-(1-piperazinyl)[1,1'-biphenyl]-3-yl]pentanamide (IC50: 1245 nM); Homo sapiens [Robichaud 2003]
- 0.001257 mM for N-(cyanomethyl)-2-[3-(1H-indol-6-yl)phenyl]-4-methylpentanamide (IC50: 1257 nM); Homo sapiens [Robichaud 2003]
- 0.001259 mM for 4-propyl-6-[4-(trifluoromethyl)phenyl]pyrimidine-2-carbonitrile (pH and temperature not specified in the publication); Homo sapiens [Cai 2010b]
- 0.00128 mM for 1-[1-(3-[3-[3-[[2-(dimethylamino)ethyl]sulfanyl]-4-(trifluoromethyl)phenyl]-5-(methylsulfonyl)-4,5,6,7-tetrahydro-1H-pyrazolo[4,3-c]pyridin-1-yl]propyl)piperidin-4-yl]pyrrolidin-2-one; Homo sapiens [Lee-Dutra 2010]
- 0.001298 mM for tert-butyl 4-[3'-[1-[[(cyanomethyl)amino]carbonyl]-3-methylbutyl]-1,1'-biphenyl-4-yl]piperazine-1-carboxylate (IC50: 1298 nM); Homo sapiens [Robichaud 2003]
- 0.0013 mM for 1-[4-[(2-chloro-5-[5-(methylsulfonyl)-1-[3-(morpholin-4-yl)propyl]-4,5,6,7-tetrahydro-1H-pyrazolo[4,3-c]pyridin-3-yl]phenyl)ethynyl]phenyl]-N-methylmethanamine; Homo sapiens [Ameriks 2009b]
- 0.001365 mM for (2R)-N-(cyanomethyl)-4-methyl-2-[4'-(4-pyrimidinyl)[1,1'-biphenyl]-3-yl]pentanamide (IC50: 1365 nM); Homo sapiens [Robichaud 2003]
- 0.001373 mM for 3'-[1-[[(cyanomethy)amino]carbonyl]-3-methylbutyl]-1,1'biphenyl-4-carboxamide (IC50: 1373 nM); Homo sapiens [Robichaud 2003]
- 0.0014 mM for 1,4-anhydro-3-[[(2S)-2-[[(4-[[(3-cyanophenyl)sulfonyl]amino]phenyl)carbonyl]amino]-3-(1-methylcyclopentyl)propanoyl]amino]-3,5,6-trideoxy-L-glycero-hex-2-ulose (effect of R1 substituent on the Ii p10 cell assay at 37°C); Homo sapiens [Ayesa 2009]
- 0.0014 mM for morpholine-4-carboxylic acid [1S-(1S-cyano-2-methyl-propylcarbamoyl)-3-methylbutyl]amide (IC50: 1400 nM); Homo sapiens [Ward 2002]
- 0.001421 mM for N-(cyanomethyl)-4-methyl-2-[4'-(4-piperidinyl)[1,1'-biphenyl]-3-yl]pentanamide (IC50: 1421 nM); Homo sapiens [Robichaud 2003]
- 0.001427 mM for (2R)-2-[4'-[1-(2-amino-2-methylpropyl)piperidin-4-yl]-1,1'-biphenyl-3-yl]-N-(cyanomethyl)-4-methylpentanamide (IC50: 1427 nM); Homo sapiens [Robichaud 2003]
- 0.00147 mM for 3-[4-chloro-3-[(2-phenylethyl)sulfanyl]phenyl]-5-(methylsulfonyl)-1-[3-(morpholin-4-yl)propyl]-4,5,6,7-tetrahydro-1H-pyrazolo[4,3-c]pyridine; Homo sapiens [Lee-Dutra 2010]
- 0.0015 mM for 3-(4-chloro-3-[[3-(trifluoromethyl)phenyl]ethynyl]phenyl)-5-(methylsulfonyl)-1-[3-(morpholin-4-yl)propyl]-4,5,6,7-tetrahydro-1H-pyrazolo[4,3-c]pyridine; Homo sapiens [Ameriks 2009a]
- 0.0015 mM for 3-[4-chloro-3-(thiophen-3-ylethynyl)phenyl]-5-(methylsulfonyl)-1-[3-(morpholin-4-yl)propyl]-4,5,6,7-tetrahydro-1H-pyrazolo[4,3-c]pyridine; Homo sapiens [Ameriks 2009a]
- 0.001578 mM for 2-(1,1'-biphenyl-3-yl)-N-(cyanomethyl)-4-methylpentanamide (IC50: 1578 nM); Homo sapiens [Robichaud 2003]
- 0.00165 mM for 3-[3-(benzylsulfanyl)-4-chlorophenyl]-5-(methylsulfonyl)-1-[3-(morpholin-4-yl)propyl]-4,5,6,7-tetrahydro-1H-pyrazolo[4,3-c]pyridine; Homo sapiens [Lee-Dutra 2010]
- 0.00166 mM for 6-[4-ethoxy-3-(trifluoromethyl)phenyl]pyridine-2-carbonitrile (pH and temperature not specified in the publication); Homo sapiens [Cai 2010c]
- 0.001695 mM for N-(cyanomethyl)-4-methyl-2-[4'-(4-methyl-1-piperazinyl)[1,1'-biphenyl]-3-yl]pentanamide (IC50: 1695 nM); Homo sapiens [Robichaud 2003]
- 0.0017 mM for 1,4-anhydro-3,5,6-trideoxy-3-([(2S)-3-(1-methylcyclopentyl)-2-[([4-[(methylsulfonyl)amino]phenyl]carbonyl)amino]propanoyl]amino)-L-glycero-hex-2-ulose (effect of R1 substituent on the Ii p10 cell assay at 37°C); Homo sapiens [Ayesa 2009]
- 0.0017 mM for methyl 1-[2-hydroxy-3-(4-quinolin-4-ylpiperazin-1-yl)propyl]-3-[4-(trifluoromethyl)phenyl]-1,4,6,7-tetrahydro-5H-pyrazolo[4,3-c]pyridine-5-sulfinate; Homo sapiens [Grice 2006]
- 0.0017 mM for methyl 3-(4-bromophenyl)-1-[3-[4-(5-methyl-3-oxo-2,3-dihydro-4H-1,4-benzoxazin-4-yl)piperidin-1-yl]propyl]-1,4,6,7-tetrahydro-5H-pyrazolo[4,3-c]pyridine-5-sulfinate; Homo sapiens [Grice 2006]
- 0.001748 mM for N-(cyanomethyl)-4-methyl-2-(3-pyridin-4-ylphenyl)-pentanamide trifluoroacetate (IC50: 1748 nM); Homo sapiens [Robichaud 2003]
- 0.001775 mM for methyl 3-(4-bromophenyl)-1-[3-[4-(3,4-dihydroisoquinolin-2(1H)-yl)piperidin-1-yl]-2-hydroxypropyl]-1,4,6,7-tetrahydro-5H-pyrazolo[4,3-c]pyridine-5-sulfinate; Homo sapiens [Grice 2006]
- 0.0018 mM for 4-[1-(3-[3-[4-(trifluoromethyl)phenyl]-4,5,6,7-tetrahydro-1H-pyrazolo[4,3-c]pyridin-1-yl]propyl)piperidin-4-yl]-2H-1,4-benzoxazin-3(4H)-one; Homo sapiens [Grice 2006]
- 0.001925 mM for 4-[1-(2-hydroxy-3-[3-[4-(trifluoromethyl)phenyl]-4,5,6,7-tetrahydro-1H-pyrazolo[4,3-c]pyridin-1-yl]propyl)piperidin-4-yl]-2H-1,4-benzoxazin-3(4H)-one; Homo sapiens [Grice 2006]
- 0.001991 mM for (2R)-2-[4'-(1-azabicyclo[2.2.2]oct-4-yl)-1,1'-biphenyl-3-yl]-N-(cyanomethyl)-4-methylpentanamide (IC50: 1991 nM); Homo sapiens [Robichaud 2003]
- 0.00201 mM for (2R)-N-(cyanomethyl)-4-methyl-2-[4'-(1-piperazinyl)-[1,1'-biphenyl]-3-yl]pentanamide (IC50: 2010 nM); Homo sapiens [Robichaud 2003]
- 0.00201 mM for 1-[1-(3-[3-[3-([2-[benzyl(methyl)amino]ethyl]sulfanyl)-4-(trifluoromethyl)phenyl]-5-(methylsulfonyl)-4,5,6,7-tetrahydro-1H-pyrazolo[4,3-c]pyridin-1-yl]propyl)piperidin-4-yl]pyrrolidin-2-one; Homo sapiens [Lee-Dutra 2010]
- 0.002173 mM for methyl (2R)-2-[[(1S)-1-(4-bromophenyl)-2,2,2-trifluoroethyl]amino]-3-[(1-cyanocyclopropyl)amino]-3-oxopropane-1-sulfenate; Homo sapiens [Gauthier 2007]
- 0.00231 mM for N-(cyanomethyl)-3-cyclobutyl-2-[4'-(4-methylpiperazin-1-yl)-1,1'-biphenyl-3-yl]propanamide (IC50: 2310 nM); Homo sapiens [Robichaud 2003]
- 0.002364 mM for (2R)-N-(cyanomethyl)-4-methyl-2-[4'-[4-(2-oxopropyl)-piperazin-1-yl]-1,1'-biphenyl-3-yl]pentanamide (IC50: 2364 nM); Homo sapiens [Robichaud 2003]
- 0.002441 mM for L-873724; Rattus norvegicus [Gauthier 2007]
- 0.002884 mM for 6-[3-(trifluoromethyl)phenyl]pyridine-2-carbonitrile (pH and temperature not specified in the publication); Homo sapiens [Cai 2010c]
- 0.003136 mM for (2R)-N-[(3R)-3-cyano-1-cyclohexylpyrrolidin-3-yl]-4-(morpholin-4-yl)-4-oxo-2-[(4-phenylcyclohexyl)methyl]butanamide; Homo sapiens [Wiener 2010c]
- 0.003136 mM for (2R)-N-[(3R)-3-cyano-1-cyclohexylpyrrolidin-3-yl]-4-morpholin-4-yl-4-oxo-2-[(4-phenylcyclohexyl)methyl]butanamide; Homo sapiens [Bekkali 2007]
- 0.003236 mM for N-[4-(4-cyano-1H-imidazo[4,5-c]pyridin-6-yl)-2-(trifluoromethyl)phenyl]formamide (pH and temperature not specified in the publication); Homo sapiens [Cai 2010a]
- 0.003343 mM for 2-(1,1'-biphenyl-4-yl)-N-(cyanomethyl)-4-methylpentanamide (IC50: 3343 nM); Homo sapiens [Robichaud 2003]
- 0.003368 mM for N-(cyanomethyl)-4-methyl-2-[2'-(4-morpholinyl)[1,1'-biphenyl]-3-yl]pentanamide (IC50: 3368 nM); Homo sapiens [Robichaud 2003]
- 0.0036 mM for 3-[4-chloro-3-(propylsulfanyl)phenyl]-5-(methylsulfonyl)-1-[3-(morpholin-4-yl)propyl]-4,5,6,7-tetrahydro-1H-pyrazolo[4,3-c]pyridine; Homo sapiens [Lee-Dutra 2010]
- 0.003707 mM for N-[(1S)-2-([2-[(4-methoxyphenyl)amino]ethyl]amino)-2-oxo-1-(pyridin-3-ylmethyl)ethyl]-3-methylbenzamide (IC50: 3707 nM); Homo sapiens [Liu 2005]
- 0.003931 mM for (2R)-N-(cyanomethyl)-4-methyl-2-[4'-(4-methyl-1-piperazinyl)[1,1'-biphenyl]-3-yl]pentanamide (IC50: 3931 nM); Homo sapiens [Robichaud 2003]
- 0.006 mM for morpholine-4-carboxylic acid [1S-(1S-cyano-3-phenylpropylcarbamoyl)-2-methyl-propyl]-amide (IC50: 0.006 mM); Homo sapiens [Ward 2002]
- 0.006597 mM for N-(cyanomethyl)-3-cyclopropyl-2-[4'-(4-methylpiperazin-1-yl)-1,1'-biphenyl-3-yl]propanamide (IC50: 6597 nM); Homo sapiens [Robichaud 2003]
- 0.006623 mM for N-(cyanomethyl)-4-methyl-2-[4'-(methylsulfonyl)-1,1'-biphenyl-3-yl]pentanamide (IC50: 6623 nM); Homo sapiens [Robichaud 2003]
- 0.0067 mM for 3-[4-chloro-3-(cyclohexylethynyl)phenyl]-5-(methylsulfonyl)-1-[3-(morpholin-4-yl)propyl]-4,5,6,7-tetrahydro-1H-pyrazolo[4,3-c]pyridine; Homo sapiens [Ameriks 2009a]
- 0.006769 mM for N-[(1S)-2-([2-[(4-methoxyphenyl)amino]ethyl]amino)-2-oxo-1-(pyridin-4-ylmethyl)ethyl]-3-methylbenzamide (IC50: 6769 nM); Homo sapiens [Liu 2005]
- 0.0074 mM for 3-(4-chloro-3-ethynylphenyl)-5-(methylsulfonyl)-1-[3-(morpholin-4-yl)propyl]-4,5,6,7-tetrahydro-1H-pyrazolo[4,3-c]pyridine; Homo sapiens [Ameriks 2009a]
- 0.0079 mM for 3-(2-chloro-5-[5-(methylsulfonyl)-1-[3-(morpholin-4-yl)propyl]-4,5,6,7-tetrahydro-1H-pyrazolo[4,3-c]pyridin-3-yl]phenyl)prop-2-yn-1-ol; Homo sapiens [Ameriks 2009a]
- 0.0083 mM for 3-[4-chloro-3-(4-methylpent-1-yn-1-yl)phenyl]-5-(methylsulfonyl)-1-[3-(morpholin-4-yl)propyl]-4,5,6,7-tetrahydro-1H-pyrazolo[4,3-c]pyridine; Homo sapiens [Ameriks 2009a]
- 0.00834 mM for (2R)-2-[4'-(4-tert-butylpiperazin-1-yl)-1,1'-biphenyl-3-yl]-N-(cyanomethyl)-4-methylpentanamide (IC50: 8340 nM); Homo sapiens [Robichaud 2003]
- 0.009 mM for 1-[3-[3-[[2-(4-fluoropiperidin-1-yl)ethyl]sulfanyl]-4-(trifluoromethyl)phenyl]-5-methyl-4,5,6,7-tetrahydro-1H-pyrazolo[4,3-c]pyridin-1-yl]-3-(piperidin-1-yl)propan-2-ol; Homo sapiens [Wiener 2010a]
- 0.009422 mM for N-(cyanomethyl)-4-methyl-2-[4'-(4-morpholinyl)[1,1'-biphenyl]-3-yl]pentanamide (IC50: 9422 nM); Homo sapiens [Robichaud 2003]
- 0.0096 mM for 1-[3-[3-[[2-(4-fluoropiperidin-1-yl)ethyl]sulfanyl]-4-(trifluoromethyl)phenyl]-4,5,6,7-tetrahydro-1H-pyrazolo[4,3-c]pyridin-1-yl]-3-(piperidin-1-yl)propan-2-ol; Homo sapiens [Wiener 2010a]
- 0.01 mM for (2R)-N-(cyanomethyl)-2-[4'-[4-(2-hydroxy-2-methylpropyl)-1-piperazinyl][1,1'-biphenyl]-3-yl]-4-methylpentanamide (IC50 above 0.01 mM); Homo sapiens [Robichaud 2003]
- 0.01 mM for (2R)-N-(cyanomethyl)-4-methyl-2-[4'-(1H-tetraazol-5-yl)-1,1'-biphenyl-3-yl]pentanamide (IC50 above 0.01 mM); Homo sapiens [Robichaud 2003]
- 0.01 mM for (4S)-N-(cyanomethyl)-4-methyl-2-[4'-(4-methylpiperazin-1-yl)-1,1'-biphenyl-3-yl]hexanamide (IC50 above 0.01 mM); Homo sapiens [Robichaud 2003]
- 0.01 mM for 4-phenyl-6-propylpyrimidine-2-carbonitrile (pH and temperature not specified in the publication); Homo sapiens [Cai 2010b]
- 0.01 mM for 4-propyl-6-[2-(trifluoromethyl)phenyl]pyrimidine-2-carbonitrile (pH and temperature not specified in the publication); Homo sapiens [Cai 2010b]
- 0.01 mM for methyl (2R)-2-[[(1S)-1-(4-bromophenyl)-2,2,2-trifluoroethyl]amino]-3-[(1-4-[(1S)-1-[(1R)-2-[(1-cyanocyclopropyl)amino]-1-(methoxysulfinyl)methyl]-2-oxoethyl]amino)-2,2,2-trifluoroethyl]-4'-fluorobiphenyl; Homo sapiens [Gauthier 2007]
- 0.01 mM for methyl (2R)-3-[(1-cyanocyclopropyl)amino]-3-oxo-2-[[(1S)-2,2,2-trifluoro-1-(4-fluorophenyl)ethyl]amino]propane-1-sulfenate (IC50 above 0.01 mM); Rattus norvegicus [Gauthier 2007]
- 0.01 mM for N-(cyanomethyl)-2-[4'-(4-methylpiperazin-1-yl)-1,1'-biphenyl-3-yl]-3-phenylpropanamide (IC50 above 0.01 mM); Homo sapiens [Robichaud 2003]
- 0.01 mM for N-(cyanomethyl)-2-[4'-(4-methylpiperazin-1-yl)-1,1'-biphenyl-3-yl]acetamide (IC50 above 0.01 mM); Homo sapiens [Robichaud 2003]
- 0.01 mM for N-(cyanomethyl)-4-methyl-2-(2-phenyl-1,3-thiazol-4-yl)pentanamide (IC50 above 0.01 mM); Homo sapiens [Robichaud 2003]
- 0.01 mM for N-(cyanomethyl)-4-methyl-2-(3'-piperazin-1-yl-1,1'-biphenyl-3-yl)pentanamide methanesulfonate (IC50 above 0.01 mM); Homo sapiens [Robichaud 2003]
- 0.01 mM for N-(cyanomethyl)-4-methyl-2-(3-pyrimidin-5-ylphenyl)pentanamide (IC50 above 0.01 mM); Homo sapiens [Robichaud 2003]
- 0.01 mM for N-(cyanomethyl)-4-methyl-2-(5-phenylpyridin-3-yl)-pentanamide trifluoroacetate (IC50 above 0.01 mM); Homo sapiens [Robichaud 2003]
- 0.01 mM for N-(cyanomethyl)-4-methyl-2-[3'-(4-morpholinyl)[1,1'-biphenyl]-3-yl]pentanamide (IC50 above 0.01 mM); Homo sapiens [Robichaud 2003]
- 0.011 mM for 3-[4-chloro-3-(hept-1-yn-1-yl)phenyl]-5-(methylsulfonyl)-1-[3-(morpholin-4-yl)propyl]-4,5,6,7-tetrahydro-1H-pyrazolo[4,3-c]pyridine; Homo sapiens [Ameriks 2009a]
- 0.011 mM for morpholine-4-carboxylic acid [1R-(1S-cyano-3-phenyl-propylcarbamoyl)-3-methylbutyl]amide (IC50: 0.011 mM); Homo sapiens [Ward 2002]
- 0.0114 mM for Na-(morpholin-4-ylcarbonyl)-N-(2-[[4-(trifluoromethoxy)phenyl]amino]ethyl)-L-phenylalaninamide; Rattus norvegicus [Tully 2006c]
- 0.02 mM for 2,3,4,5,6-pentafluoro-N-[2-[(4-methoxyphenyl)amino]ethyl]-Na-[(3-methylphenyl)carbonyl]-L-phenylalaninamide (IC50: 0.020 mM); Homo sapiens [Liu 2005]
- 0.02 mM for [1S-(2-cyano-1S-phenethyl-ethylcarbamoyl)-3-methylbutyl]amide (IC50 above 0.02 mM); Homo sapiens [Ward 2002]
- 0.02 mM for N-[(1S)-1-(furan-2-ylmethyl)-2-([2-[(4-methoxyphenyl)amino]ethyl]amino)-2-oxoethyl]-3-methylbenzamide (IC50: 0.020 mM); Homo sapiens [Liu 2005]
- 0.028 mM for morpholine-4-carboxylic acid [3-methyl-1S-(3-phenyl-propylcarbamoyl)butyl]amide (IC50 above 0.028 mM); Homo sapiens [Ward 2002]
- 0.065 mM for N-[(1S)-2-([2-[(4-methoxyphenyl)amino]ethyl]amino)-2-oxo-1-(1,3-thiazol-5-ylmethyl)ethyl]-3-methylbenzamide (IC50: 0.065 mM); Homo sapiens [Liu 2005]
- 0.076 mM for morpholine-4-carboxylic acid [1S-(1S-cyano-3-phenyl-propylcarbamoyl)-1,3-dimethyl-butyl]-amide (IC50: 0.076 mM); Homo sapiens [Ward 2002]
- 0.097 mM for morpholine-4-carboxylic acid [3-methyl-1S-(1-prop-2-ynylcarbamoyl)butyl]amide (IC50: 0.097 mM); Homo sapiens [Ward 2002]
- 0.107 mM for morpholine-4-carboxylic acid [1S-(1S-cyano-2,2-dimethylpropylcarbamoyl)-3-methylbutyl]amide (IC50: 0.107 mM); Homo sapiens [Ward 2002]
- 0.134 mM for morpholine-4-carboxylic acid [1S-(1S-cyano-3-phenylpropylcarbamoyl)-ethyl]-amide (IC50: 0.134 mM); Homo sapiens [Ward 2002]
- 0.339 mM for morpholine-4-carboxylic acid [3-methyl-1S-(1R-methyl-3-phenylpropylcarbamoyl)butyl]amide (IC50 above 0.339 mM); Homo sapiens [Ward 2002]
- 173 mM for morpholine-4-carboxylic acid [1S-(1S-cyano-3-phenylpropylcarbamoyl)-2-phenyl-ethyl]-amide (IC50: 173 mM); Homo sapiens [Ward 2002]
- 42 mM for benzyloxycarbonyl-Val-Val-Arg-7-amido-4-methylcoumarin (at pH 6.5 and 37°C); Homo sapiens [Kramer 2007]
- 5 mM for morpholine-4-carboxylic acid [1S-(1S-cyano-3-phenylpropylcarbamoyl)-2-cyclohexyl-ethyl]-amide (IC50: 5 mM); Homo sapiens [Ward 2002]
- 565 mM for morpholine-4-carboxylic acid [1-[1S-(N-benzoyl-hydrazinomethyl)-3-phenyl-propylcarbamoyl]-3-methyl-butyl]-amide (IC50: 565 mM); Homo sapiens [Cywin 2003]
- for (2R)-N-(1-benzyl-4-cyanopiperidin-4-yl)-2-(cyclohexylmethyl)-4-(morpholin-4-yl)-4-oxobutanamide (IC50: 207 - 347 nM); Homo sapiens [Wiener 2010c]
- for (2R)-N-(1-cyanocyclopropyl)-2-(cyclohexylmethyl)-4-(morpholin-4-yl)-4-oxobutanamide (IC50: 135 - 154 nM); Homo sapiens [Wiener 2010c]
- for (2R)-N-(4-cyano-1-methylpiperidin-4-yl)-2-(cyclohexylmethyl)-4-(morpholin-4-yl)-4-oxobutanamide (IC50: 251 - 641 nM); Homo sapiens [Wiener 2010c]
- for (2R)-N-[(1R)-2-(benzyloxy)-1-cyanoethyl]-2-(cyclohexylmethyl)-4-(morpholin-4-yl)-4-oxobutanamide (IC50: 37 - 63 nM); Homo sapiens [Wiener 2010c]
- for (2R)-N-[(3R)-3-cyano-1-(propan-2-yl)pyrrolidin-3-yl]-2-(cyclohexylmethyl)-4-(morpholin-4-yl)-4-oxobutanamide (IC50: 66 - 82 nM); Homo sapiens [Wiener 2010c]
- for (2R)-N-[(3R)-3-cyano-1-cycloheptylpyrrolidin-3-yl]-2-(cyclohexylmethyl)-4-(morpholin-4-yl)-4-oxobutanamide (IC50: 23 - 35 nM); Homo sapiens [Wiener 2010c]
- for (2R)-N-[(3R)-3-cyano-1-cyclohexylpyrrolidin-3-yl]-2-(cyclohexylmethyl)-4-(morpholin-4-yl)-4-oxobutanamide (IC50: 23 - 49 nM); Homo sapiens [Wiener 2010c]
- for (2R)-N-[(3R)-3-cyano-1-cyclohexylpyrrolidin-3-yl]-2-[(1-methylcyclohexyl)methyl]-4-(morpholin-4-yl)-4-oxobutanamide (IC50: 47 - 62 nM); Homo sapiens [Wiener 2010c]
- for (2R)-N-[(3R)-3-cyano-1-cyclohexylpyrrolidin-3-yl]-2-[(4-methylcyclohexyl)methyl]-4-(morpholin-4-yl)-4-oxobutanamide (IC50: 14 - 17 nM); Homo sapiens [Wiener 2010c]
- for (2R)-N-[(3R)-3-cyano-1-cyclopentylpyrrolidin-3-yl]-2-(cyclohexylmethyl)-4-(morpholin-4-yl)-4-oxobutanamide (IC50: 75 -78 nM); Homo sapiens [Wiener 2010c]
- for (2R)-N-[(3R)-3-cyano-1-methylpyrrolidin-3-yl]-2-(cyclohexylmethyl)-4-(morpholin-4-yl)-4-oxobutanamide (IC50: 155 - 172 nM); Homo sapiens [Wiener 2010c]
- for 1,4-anhydro-3,5,6-trideoxy-3-[[(2S)-3-(1-methylcyclopentyl)-2-[[(4-[[(4-methylpyridin-3-yl)sulfonyl]amino]phenyl)carbonyl]amino]propanoyl]amino]-L-glycero-hex-2-ulose (IC50 above 20 microM, effect of R1 substituent on the Ii p10 cell assay at 37°C); Homo sapiens [Ayesa 2009]
- for 2-cyano-4-[(6,8-dioxaspiro[3.5]non-7-ylmethyl)amino]-N-methyl-6-[(1-methylpiperidin-4-yl)methoxy]pyrimidine-5-carboxamide (IC50 is above 0.001 mM, determined by a fluorometric assay with recombinant catS employing L-Leu-Leu-Arg-7-amido-4-methylcoumarin as synthetic substrate); Homo sapiens [Irie 2008c]
- for 2-cyano-4-[2-(1-methylpiperidin-4-yl)ethoxy]-N-(2-phenylethyl)-6-[(spiro[2.5]oct-6-ylmethyl)amino]pyrimidine-5-carboxamide (IC50 is below 0.001 M, inhibition is determined by a fluorometric assay with recombinant Cat S); Homo sapiens [Irie 2008b]
- for 2-cyano-4-[2-(1-methylpiperidin-4-yl)ethoxy]-N-(2-phenylethyl)-6-[(spiro[2.5]oct-6-ylmethyl)amino]pyrimidine-5-carboxamide (IC50: below 1 nM); Homo sapiens [Wiener 2010c]
- for 6-(4-chlorobenzyl)-7-(2-piperidine-1-ylethyl)-7H-pyrrolo[2,3-d]pyrimidine-2-carbonitrile (KI value is above 1 microM, inhibition profiles are determined by a fluorometric assay with recombinant CAT S employing Z-Leu-Leu-Arg-7-amido-4-methylcoumarin as synthetic substrate); Homo sapiens [Irie 2008a]
- for 6-[[4-(4-acetylpiperazin-1-yl)-2-fluorophenoxy]methyl]-7-(2-cyclohexylethyl)-7H-pyrrolo[2,3-d]pyrimidine-2-carbonitrile (rat mutant G137C Cat S, IC50 is above 0.01 mM, Z-Leu-Leu-Arg-7-amido-4-methylcumarin as substrate); Rattus norvegicus [Irie 2008d]
- for 6-[[4-(4-acetylpiperazin-1-yl)phenoxy]methyl]-7-(2-cyclohexylethyl)-7H-pyrrolo[2,3-d]pyrimidine-2-carbonitrile (rat mutant G137C Cat S, IC50 is above 0.01 mM, Z-Leu-Leu-Arg-7-amido-4-methylcumarin as substrate); Rattus norvegicus [Irie 2008d]
- for 6-[[4-(4-acetylpiperazin-1-yl)phenoxy]methyl]-7-[2-(4,4-difluorocyclohexyl)ethyl]-7H-pyrrolo[2,3-d]pyrimidine-2-carbonitrile (rat mutant G137C Cat S, IC50 is above 0.01 mM, Z-Leu-Leu-Arg-7-amido-4-methylcumarin as substrate); Rattus norvegicus [Irie 2008d]
- for Chlorella powder (chlorella powder inhibits peptidase cathepsin S in a dose-concentration manner with 50% inhibitory concentration of 3.46 mg/l); Homo sapiens [Cheng 2008]
- for N-[(1R)-1-benzyl-2-pyrrolidin-1-ylethyl]-2-cyano-4-[(spiro[2.5]oct-6-ylmethyl)amino]pyrimidine-5-carboxamide (IC50 is below 0.001 M, inhibition is determined by a fluorometric assay with recombinant Cat S); Homo sapiens [Irie 2008b]
- for N-benzyl-2-cyano-4-[(1-methylpiperidin-4-yl)methoxy]-6-[(spiro[2.5]oct-6-ylmethyl)amino]pyrimidine-5-carboxamide (IC50 is below 0.001 M, inhibition is determined by a fluorometric assay with recombinant Cat S); Homo sapiens [Irie 2008b]
- for N-benzyl-2-cyano-4-[2-(1-methylpiperidin-4-yl)ethoxy]-6-[(spiro[2.5]oct-6-ylmethyl)amino]pyrimidine-5-carboxamide (IC50 is below 0.001 M, inhibition is determined by a fluorometric assay with recombinant Cat S); Homo sapiens [Irie 2008b]

References:
[Cywin 2003] Cywin, C.L.; Firestone, R.A.; McNeil, D.W.; Grygon, C.A.; Crane, K.M.; White, D.M.; Kinkade, P.R.; Hopkins, J.L.; Davidson, W.; Labadia, M.E.; Wildeson, J.; Morelock, M.M.; Peterson, J.D.; Raymond, E.L.; Brown, M.L.; Spero, D.M. The design of potent hydrazones and disulfides as cathepsin S inhibitors (2003), Bioorg. Med. Chem., 11, 733-740.
[Robichaud 2003] Robichaud, J.; Oballa, R.; Prasit, P.; Falgueyret, J.P.; Percival, M.D.; Wesolowski, G.; Rodan, S.B.; Kimmel, D.; Johnson, C.; Bryant, C.; Venkatraman, S.; Setti, E.; Mendonca, R.; Palmer, J.T. A novel class of nonpeptidic biaryl inhibitors of human cathepsin K (2003), J. Med. Chem., 46, 3709-3727.
[Ward 2002] Ward, Y.D.; Thomson, D.S.; Frye, L.L.; Cywin, C.L.; Morwick, T.; Emmanuel, M.J.; Zindell, R.; McNeil, D.; Bekkali, Y.; Girardot, M.; Hrapchak, M.; DeTuri, M.; Crane, K.; White, D.; Pav, S.; Wang, Y.; Hao, M.H.; Grygon, C.A.; Labadia, M.E.; Freeman, D.M.; Davidson, W.; Hopkins, J.L.; Brown, M.L.; Spero, D.M.; Giradot, M. Design and synthesis of dipeptide nitriles as reversible and potent Cathepsin S inhibitors (2002), J. Med. Chem., 45, 5471-5482.
[Liu 2005] Liu, H.; Tully, D.C.; Epple, R.; Bursulaya, B.; Li, J.; Harris, J.L.; Williams, J.A.; Russo, R.; Tumanut, C.; Roberts, M.J.; Alper, P.B.; He, Y.; Karanewsky, D.S. Design and synthesis of arylaminoethyl amides as noncovalent inhibitors of cathepsin S. Part 1 (2005), Bioorg. Med. Chem. Lett., 15, 4979-4984.
[Tully 2006a] Tully, D.C.; Liu, H.; Alper, P.B.; Chatterjee, A.K.; Epple, R.; Roberts, M.J.; Williams, J.A.; Nguyen, K.T.; Woodmansee, D.H.; Tumanut, C.; Li, J.; Spraggon, G.; Chang, J.; Tuntland, T.; Harris, J.L.; Karanewsky, D.S. Synthesis and evaluation of arylaminoethyl amides as noncovalent inhibitors of cathepsin S. Part 3: heterocyclic P3 (2006), Bioorg. Med. Chem. Lett., 16, 1975-1980.
[Grice 2006] Grice, C.A.; Tays, K.; Khatuya, H.; Gustin, D.J.; Butler, C.R.; Wei, J.; Sehon, C.A.; Sun, S.; Gu, Y.; Jiang, W.; Thurmond, R.L.; Karlsson, L.; Edwards, J.P. The SAR of 4-substituted (6,6-bicyclic) piperidine cathepsin S inhibitors (2006), Bioorg. Med. Chem. Lett., 16, 2209-2212.
[Tully 2006c] Tully, D.C.; Liu, H.; Chatterjee, A.K.; Alper, P.B.; Epple, R.; Williams, J.A.; Roberts, M.J.; Woodmansee, D.H.; Masick, B.T.; Tumanut, C.; Li, J.; Spraggon, G.; Hornsby, M.; Chang, J.; Tuntland, T.; Hollenbeck, T.; Gordon, P.; Harris, J.L.; Karanewsky, D.S. Synthesis and SAR of arylaminoethyl amides as noncovalent inhibitors of cathepsin S: P3 cyclic ethers (2006), Bioorg. Med. Chem. Lett., 16, 5112-5117.
[Bekkali 2007] Bekkali, Y.; Thomson, D.S.; Betageri, R.; Emmanuel, M.J.; Hao, M.H.; Hickey, E.; Liu, W.; Patel, U.; Ward, Y.D.; Young, E.R.; Nelson, R.; Kukulka, A.; Brown, M.L.; Crane, K.; White, D.; Freeman, D.M.; Labadia, M.E.; Wildeson, J.; Spero, D.M. Identification of a novel class of succinyl-nitrile-based cathepsin S inhibitors (2007), Bioorg. Med. Chem. Lett., 17, 2465-2469.
[Gauthier 2007] Gauthier, J.Y.; Black, W.C.; Courchesne, I.; Cromlish, W.; Desmarais, S.; Houle, R.; Lamontagne, S.; Li, C.S.; Masse, F.; McKay, D.J.; Ouellet, M.; Robichaud, J.; Truchon, J.F.; Truong, V.L.; Wang, Q.; Percival, M.D. The identification of potent, selective, and bioavailable cathepsin S inhibitors (2007), Bioorg. Med. Chem. Lett., 17, 4929-4933.
[Kramer 2007] Kramer, G.; Paul, A.; Kreusch, A.; Schueler, S.; Wiederanders, B.; Schilling, K. Optimized folding and activation of recombinant procathepsin L and S produced in Escherichia coli (2007), Protein Expr. Purif., 54, 147-156.
[Cheng 2008] Cheng, F.C.; Feng, J.J.; Chen, K.H.; Imanishi, H.; Fujishima, M.; Takekoshi, H.; Naoki, Y.; Shimoda, M. Chlorella powder inhibits the activities of peptidase cathepsin S, PLA2, cyclooxygenase-2, thromboxane synthase, tyrosine phosphatases, tumor necrosis factor-alpha converting enzyme, calpain and kinases (2008), Int. J. Food Sci. Nutr., 60 Suppl 1, 89-98.
[Irie 2008a] Irie, O.; Ehara, T.; Iwasaki, A.; Yokokawa, F.; Sakaki, J.; Hirao, H.; Kanazawa, T.; Teno, N.; Horiuchi, M.; Umemura, I.; Gunji, H.; Masuya, K.; Hitomi, Y.; Iwasaki, G.; Nonomura, K.; Tanabe, K.; Fukaya, H.; Kosaka, T.; Snell, C.R.; Hallett, A. Discovery of selective and nonpeptidic cathepsin S inhibitors (2008), Bioorg. Med. Chem. Lett., 18, 3959-3962.
[Irie 2008b] Irie, O.; Yokokawa, F.; Ehara, T.; Iwasaki, A.; Iwaki, Y.; Hitomi, Y.; Konishi, K.; Kishida, M.; Toyao, A.; Masuya, K.; Gunji, H.; Sakaki, J.; Iwasaki, G.; Hirao, H.; Kanazawa, T.; Tanabe, K.; Kosaka, T.; Hart, T.W.; Hallett, A. 4-Amino-2-cyanopyrimidines: novel scaffold for nonpeptidic cathepsin S inhibitors (2008), Bioorg. Med. Chem. Lett., 18, 4642-4646.
[Irie 2008c] Irie, O.; Kosaka, T.; Kishida, M.; Sakaki, J.; Masuya, K.; Konishi, K.; Yokokawa, F.; Ehara, T.; Iwasaki, A.; Iwaki, Y.; Hitomi, Y.; Toyao, A.; Gunji, H.; Teno, N.; Iwasaki, G.; Hirao, H.; Kanazawa, T.; Tanabe, K.; Hiestand, P.C.; Malcangio, M.; Fox, A.J.; Bevan, S.J.; Yaqoob, M.; Culshaw, A.J.; Hart, T.W.; Hallet, A. Overcoming hERG issues for brain-penetrating cathepsin S inhibitors: 2-cyanopyrimidines. Part 2 (2008), Bioorg. Med. Chem. Lett., 18, 5280-5284.
[Ayesa 2009] Ayesa, S.; Lindquist, C.; Agback, T.; Benkestock, K.; Classon, B.; Henderson, I.; Hewitt, E.; Jansson, K.; Kallin, A.; Sheppard, D.; Samuelsson, B. Solid-phase parallel synthesis and SAR of 4-amidofuran-3-one inhibitors of cathepsin S: effect of sulfonamides P3 substituents on potency and selectivity (2009), Bioorg. Med. Chem., 17, 1307-1324.
[Irie 2008d] Irie, O.; Kosaka, T.; Ehara, T.; Yokokawa, F.; Kanazawa, T.; Hirao, H.; Iwasaki, A.; Sakaki, J.; Teno, N.; Hitomi, Y.; Iwasaki, G.; Fukaya, H.; Nonomura, K.; Tanabe, K.; Koizumi, S.; Uchiyama, N.; Bevan, S.J.; Malcangio, M.; Gentry, C.; Fox, A.J.; Yaqoob, M.; Culshaw, A.J.; Allan Hallett, A.J. Discovery of orally bioavailable cathepsin S inhibitors for the reversal of neuropathic pain (2008), J. Med. Chem., 51, 5502-5505.
[Ameriks 2009a] Ameriks, M.K.; Axe, F.U.; Bembenek, S.D.; Edwards, J.P.; Gu, Y.; Karlsson, L.; Randal, M.; Sun, S.; Thurmond, R.L.; Zhu, J. Pyrazole-based cathepsin S inhibitors with arylalkynes as P1 binding elements (2009), Bioorg. Med. Chem. Lett., 19, 6131-6134.
[Ameriks 2009b] Ameriks, M.K.; Cai, H.; Edwards, J.P.; Gebauer, D.; Gleason, E.; Gu, Y.; Karlsson, L.; Nguyen, S.; Sun, S.; Thurmond, R.L.; Zhu, J. Pyrazole-based arylalkyne cathepsin S inhibitors. Part II: optimization of cellular potency (2009), Bioorg. Med. Chem. Lett., 19, 6135-6139.
[Lee-Dutra 2010] Lee-Dutra, A.; Wiener, D.K.; Arienti, K.L.; Liu, J.; Mani, N.; Ameriks, M.K.; Axe, F.U.; Gebauer, D.; Desai, P.J.; Nguyen, S.; Randal, M.; Thurmond, R.L.; Sun, S.; Karlsson, L.; Edwards, J.P.; Jones, T.K.; Grice, C.A. Discovery and SAR of novel pyrazole-based thioethers as cathepsin S inhibitors: part 1 (2010), Bioorg. Med. Chem. Lett., 20, 2370-2374.
[Wiener 2010a] Wiener, J.J.; Wickboldt, A.T.; Wiener, D.K.; Lee-Dutra, A.; Edwards, J.P.; Karlsson, L.; Nguyen, S.; Sun, S.; Jones, T.K.; Grice, C.A. Discovery and SAR of novel pyrazole-based thioethers as cathepsin S inhibitors. Part 2: Modification of P3, P4, and P5 regions (2010), Bioorg. Med. Chem. Lett., 20, 2375-2378.
[Wiener 2010b] Wiener, D.K.; Lee-Dutra, A.; Bembenek, S.; Nguyen, S.; Thurmond, R.L.; Sun, S.; Karlsson, L.; Grice, C.A.; Jones, T.K.; Edwards, J.P. Thioether acetamides as P3 binding elements for tetrahydropyrido-pyrazole cathepsin S inhibitors (2010), Bioorg. Med. Chem. Lett., 20, 2379-2382.
[Wiener 2010c] Wiener, J.J.; Sun, S.; Thurmond, R.L. Recent advances in the design of cathepsin S inhibitors (2010), Curr. Top. Med. Chem., 10, 717-732.
[Cai 2010a] Cai, J.; Baugh, M.; Black, D.; Long, C.; Jonathan Bennett, D.; Dempster, M.; Fradera, X.; Gillespie, J.; Andrews, F.; Boucharens, S.; Bruin, J.; Cameron, K.S.; Cumming, I.; Hamilton, W.; Jones, P.S.; Kaptein, A.; Kinghorn, E.; Maidment, M.; Martin, I.; Mitchell, A.; Rankovic, Z.; Robinson, J.; Scullion, P.; Uitdehaag, J.C.; Vink, P.; Westwood, P.; van Zeeland, M.; van Berkom, L.; Bastiani, M.; Meulemans, T. 6-Phenyl-1H-imidazo[4,5-c]pyridine-4-carbonitrile as cathepsin S inhibitors (2010), Bioorg. Med. Chem. Lett., 20, 4350-4354.
[Cai 2010b] Cai, J.; Bennett, D.J.; Rankovic, Z.; Dempster, M.; Fradera, X.; Gillespie, J.; Cumming, I.; Finlay, W.; Baugh, M.; Boucharens, S.; Bruin, J.; Cameron, K.S.; Hamilton, W.; Kerr, J.; Kinghorn, E.; McGarry, G.; Robinson, J.; Scullion, P.; Uitdehaag, J.C.; van Zeeland, M.; Potin, D.; Saniere, L.; Fouquet, A.; Chevallier, F.; Deronzier, H.; Dorleans, C.; Nicolai, E. 2-Phenyl-9H-purine-6-carbonitrile derivatives as selective cathepsin S inhibitors (2010), Bioorg. Med. Chem. Lett., 20, 4447-4450.
[Cai 2010c] Cai, J.; Fradera, X.; van Zeeland, M.; Dempster, M.; Cameron, K.S.; Bennett, D.J.; Robinson, J.; Popplestone, L.; Baugh, M.; Westwood, P.; Bruin, J.; Hamilton, W.; Kinghorn, E.; Long, C.; Uitdehaag, J.C. 4-(3-Trifluoromethylphenyl)-pyrimidine-2-carbonitrile as cathepsin S inhibitors: N3, not N1 is critically important (2010), Bioorg. Med. Chem. Lett., 20, 4507-4510.
[Kim. M.; Jeon. J.; Song. J.; Suh. K.H.; Kim. Y.H.; Min. K.H.; Lee. K.O. 2013] Kim. M.; Jeon. J.; Song. J.; Suh. K.H.; Kim. Y.H.; Min. K.H.; Lee. K.O. Synthesis of proline analogues as potent and selective cathepsin S inhibitors (2013), Bioorg. Med. Chem. Lett., 23, 3140-3144.